MNXR174528: Mg2+-ATPase

Reaction: H(+) [side 1] + ADP [side 1] + 1,2-dihexadecanoyl-sn-glycero-3-phosphoserine [side 2] + phosphate [side 1] = ATP [side 1] + 1,2-dihexadecanoyl-sn-glycero-3-phosphoserine [side 1] + H2O [side 1]
Mass and charge balanced. Transport between compartments.
Compounds:
- H(+) (MNXM1; mnx:PROTON), H, charge 1, SMILES [H+]
- ADP (MNXM40333; chebi:456216), C10H12N5O10P2, charge -3, SMILES NC1=NC=NC2=C1N=CN2[C@@H]1O[C@H](COP(=O)([O-])OP(=O)([O-])[O-])[C@@H](O)[C@H]1O
- 1,2-dihexadecanoyl-sn-glycero-3-phosphoserine (MNXM734048; chebi:84523), C38H74NO10P, charge 0, SMILES CCCCCCCCCCCCCCCC(=O)OC[C@H](COP(=O)(O)OC[C@H](N)C(=O)O)OC(=O)CCCCCCCCCCCCCCC
- phosphate (MNXM9; chebi:43474), HO4P, charge -2, SMILES [H]OP(=O)([O-])[O-]
- ATP (MNXM3; chebi:30616), C10H12N5O13P3, charge -4, SMILES NC1=NC=NC2=C1N=CN2[C@@H]1O[C@H](COP(=O)([O-])OP(=O)([O-])OP(=O)([O-])[O-])[C@@H](O)[C@H]1O
- H2O (WATER; mnx:WATER), H2O, charge 0, SMILES [H]O[H]
EC numbers: 3.6.3.1 (Transferred entry: 7.6.2.1)

The same reaction in each source database:
- ModelSEED rxn18200 (Mg2+-ATPase; 3.6.3.1-RXN.ce.metaexp.CPD-12817_CPD-12817; ATP phosphohydrolase (phospholipid-flipping); aminophospholipid-transporting ATPase; flippase; phospholipid-translocating ATPase): H2O [inside] + ATP [inside] + 1,2-dipalmitoyl-phosphatidylserine [inside] = ADP [inside] + Phosphate [inside] + H+ [inside] + 1,2-dipalmitoyl-phosphatidylserine [outside]
